metallo-beta-lactamase class B NDM
KEGG ortholog K18780
Symbol: blaNDM
EC: 3.5.2.6

## Pathways
beta-Lactam resistance (map01501)

## Modules
Carbapenem resistance (M00851)

## Functional classification
KEGG Orthology (KO) > Brite Hierarchies > Protein families: signaling and cellular processes > Antimicrobial resistance genes
Enzymes > 3. Hydrolases > 3.5  Acting on carbon-nitrogen bonds, other than peptide bonds > 3.5.2  In cyclic amides > 3.5.2.6  beta-lactamase
Antimicrobial resistance genes > Gene variants > beta-Lactamase genes > Class B [MT]
Antimicrobial resistance: KEGG signatures [br01600.html] > Signature KOs for antimicrobial resistance

## Cross-references
COG: COG0491
GO: 0008800

## References
Yong D et al. Characterization of a new metallo-beta-lactamase gene, bla(NDM-1), and a novel erythromycin esterase gene carried on a unique genetic structure in Klebsiella pneumoniae sequence type 14 from India. Antimicrob Agents Chemother 53:5046-54 (2009) doi:10.1128/AAC.00774-09
